Pathway: glycine biosynthesis
Organism: Hydrogenovibrio crunogenus (strain DSM 25203 / XCL-2) (Thiomicrospira crunogena)

Class: Amino-acid biosynthesis

Sub-pathway: glycine from L-serine
Step 1 of 1: Serine hydroxymethyltransferase, gene glyA (Tcr_1402), UniProt Q31FS6, EC 2.1.2.1
  (6R)-5,10-methylene-5,6,7,8-tetrahydrofolate + glycine + H2O = (6S)-5,6,7,8-tetrahydrofolate + L-serine [RHEA:15481]
  Cofactors: pyridoxal 5'-phosphate
  Location: Cytoplasm
  Function: Catalyzes the reversible interconversion of serine and glycine with tetrahydrofolate (THF) serving as the one-carbon carrier. This reaction serves as the major source of one-carbon groups required for the biosynthesis of purines, thymidylate, methionine, and other important biomolecules. Also exhibits THF-independent aldolase activity toward beta-hydroxyamino acids, producing glycine and aldehydes, via a retro-aldol mechanism.
  Evidence for the pathway: by sequence model
